PFKFB4: pathway-derived functional interactions
Reactome functional interaction network. Organism: Homo sapiens.

- PFKFB4 is acted on by [expression control] HIF1A.